ZNF776 (Homo sapiens): relations recorded in Comparative Toxicogenomics Database
Pathway Commons computed the links between genes from records about chemicals. Many just mean that two genes share a chemical or a treatment in the cited papers.

ZNF776 has its expression controlled by NOG [PMID 27188386].
ZNF776 is affected by 17beta-estradiol [PMID 22574217]; 4,4'-sulfonyldiphenol [PMID 31601247]; N(alpha)-methyl-L-tryptophan [PMID 31054353]; Resveratrol [PMID 23557933]; benzo[a]pyrene [PMID 22316170, 27901495]; cisplatin [PMID 27392435]; coumestrol [PMID 19167446]; cyclosporin A [PMID 25562108, 27989131]; dorsomorphin [PMID 27188386]; doxorubicin [PMID 29803840]; ethyl methanesulfonate [PMID 23649840]; formaldehyde [PMID 20655997]; methyl methanesulfonate [PMID 23649840]; sunitinib [PMID 31533062]; trichostatin A [PMID 26272509, 27188386]; valproic acid [PMID 23179753, 25979313, 26272509, 27188386, 28001369].